Flagellar motor switch protein FliG (fliG, b1939, UniProt P0ABZ1)

Organism: Escherichia coli K-12 MG1655
General function: chemotaxis
Specific function: FliG is one of three proteins (FliG, FliN, FliM) that forms the rotor-mounted switch complex (C ring), located at the base of the basal body. This complex interacts with the CheY and CheZ chemotaxis proteins, in addition to contacting components of the motor that determine the direction of flagellar rotation.

Gene Ontology
Function: bacterial-type flagellum assembly; bacterial-type flagellum basal body; bacterial-type flagellum-dependent cell motility; chemotaxis; identical protein binding; motor activity; plasma membrane